7-O-carbamoyltransferase
KEGG ortholog K16035
Symbol: asm21
EC: 2.1.3.-

[Reactions catalysed]
20-O-Methyl-19-chloroproansamitocin + Carbamoyl phosphate <=> N-Demethyl-desepoxymaytansinol + Orthophosphate (R09853)
Ansamitocinoside P-3 + Carbamoyl phosphate <=> 4''-O-Carbamoyl ansamitocinoside P-3 + Orthophosphate (R09858)

[Pathways]
Biosynthesis of ansamycins (map01051)
Type I polyketide structures (map01052)
Biosynthesis of secondary metabolites (map01110)

[Functional classification]
KEGG Orthology (KO) > Brite Hierarchies > Protein families: metabolism > Polyketide biosynthesis proteins
Polyketide biosynthesis proteins > Polyketide tailoring proteins > Others

[References]
Li Y et al. Dual carbamoylations on the polyketide and glycosyl moiety by asm21 result in extended ansamitocin biosynthesis. Chem Biol 18:1571-80 (2011) doi:10.1016/j.chembiol.2011.11.007
Spiteller P et al. The post-polyketide synthase modification steps in the biosynthesis of the antitumor agent ansamitocin by Actinosynnema pretiosum. J Am Chem Soc 125:14236-7 (2003) doi:10.1021/ja038166y
Yu TW et al. The biosynthetic gene cluster of the maytansinoid antitumor agent ansamitocin from Actinosynnema pretiosum. Proc Natl Acad Sci U S A 99:7968-73 (2002) doi:10.1073/pnas.092697199
